Pathway figure: Obesity-mediated regulation of cardiac protein acetylation: parallel analysis of total and acetylated proteins via TMT-tagged mass spectrometry
Paper: Obesity-mediated regulation of cardiac protein acetylation: parallel analysis of total and acetylated proteins via TMT-tagged mass spectrometry. Samantha S. Romanick, et al. Biosci Rep. 2018 Oct 31;38(5):BSR20180721. PMC6127670, F7
Candidate Homo sapiens genes, from OCR of the figure and alias matching: OGDH, PDHX, DLD, KGD4, CS, ACO2, PDHB, GCM1, HSPA12B, SDHA, DNAJB6, UNK, HSPA9

Caption: Down-regulation and up-regulation of protein acetylation within the Cardiovascular Disease Pathway impacted by obesity. Green highlighted proteins indicate decreased acetylation, red indicate increased acetylation, and white indicate no significant changes in acetylation. Solid lines indicate direct protein–protein interactions, dashed lines indicate potential protein–protein interaction, and arrows imply directionality of protein–protein regulation.
